Organism: Homo sapiens
Category: Metabolite Pathway / Drug Metabolism

Description
Lansoprazole, sold as Prevacid, is a proton pump inhibitor (PPI) class drug that suppresses the final step in gastric acid production. In this pathway, lansoprazole is taken orally and is oxidized in the stomach to form the active metabolite of lansoprazole. This active metabolite then binds covalently to the potassium-transporting ATPase protein subunits, found at the secretory surface of the gastric parietal cell, preventing any stimulus. Because the drug binds covalently, its effects are dose-dependent and last much longer than similar drugs that bind to the protein non-covalently. This is because additional ATPase enzymes must be created to replace the ones covalently bound by pantoprazole. Lansoprazole is used to manage gastroesophageal reflux disease, to prevent stomach ulcers, and can be used to help treat the effects of a H. pylori infection.

Reactions and transport
1. Hydrogen Ion + Lansoprazole => Active Metabolite of Lansoprazole; in Cytoplasm

Regulation
Inhibition (-): Active Metabolite of Lansoprazole inhibition of Gastric H(+)/K(+) ATPase subunit; Active Metabolite of Lansoprazole; H(+)/K(+) ATPase subunit (ATP4B, ATP4A) [Cell Membrane]

Linked pathways
Active Metabolite of Lansoprazole inhibition of Gastric H(+)/K(+) ATPase subunit

Proteins
Potassium-transporting ATPase alpha chain 1 (ATP4A, P20648); Potassium-transporting ATPase subunit beta (ATP4B, P51164)

Metabolites
Active Metabolite of Lansoprazole; Hydrogen Ion; Lansoprazole

References
PMID 10963283, PMID 9279507, PMID 11693467, PMID 1656976, PMID 15057823, PMID 15489334, PMID 2160952, PMID 2176086, PMID 15057824

Pathway: Lansoprazole Metabolism Pathway (old) (SMP0000614, PW000590)